Reaction catalysed:
- L-phosphinothricin + acetyl-CoA = N-acetyl-L-phosphinothricin + CoA + H(+)
Rhea reactions: L-phosphinothricin + acetyl-CoA = N-acetyl-L-phosphinothricin + CoA + H(+) (RHEA:12597)

Swiss-Prot proteins (5 in 5 organisms):
- Alcaligenes faecalis: pat (P31668)
- Bacillus subtilis (strain 168): ywnH (P71043)
- Streptomyces coelicolor (strain ATCC BAA-471 / A3(2) / M145): bar (P21861)
- Streptomyces hygroscopicus: bar (P16426)
- Streptomyces viridochromogenes (strain DSM 40736 / JCM 4977 / BCRC 1201 / Tue 494): pat (Q57146)

This is EC 2.3.1.183, phosphinothricin acetyltransferase.
Other names: PPT acetyltransferase; PPT N-acetyltransferase
Class: Transferases (EC 2.-.-.-) > Acyltransferases (EC 2.3.-.-) > Transferring groups other than amino-acyl groups (EC 2.3.1.-)
Comments:
- The substrate phosphinothricin is used as a nonselective herbicide and is a potent inhibitor of EC 6.3.1.2, a key enzyme of nitrogen metabolism in plants.
